LRRC37B (Homo sapiens): relations recorded in Comparative Toxicogenomics Database

LRRC37B is affected by 2-methylcholine [PMID 21179406]; Lactic Acid [PMID 30851411]; N(alpha)-methyl-L-tryptophan [PMID 31054353]; aflatoxin B1 [PMID 22100608]; aristolochic acid A [PMID 33212167]; benzo[a]pyrene [PMID 27901495]; cisplatin [PMID 27594783]; copper(II) sulfate [PMID 19549813]; doxorubicin [PMID 29803840]; gallic acid [PMID 34408198]; hydrogen peroxide [PMID 20044591]; valproic acid [PMID 25979313, 28001369].